Automatic matches of the figure's words to Homo sapiens gene names (unchecked): PIEZO1, YY1AP1, WNT1

Caption: In regions of bone that experience high biomechanical loads (red), the Piezo1 ion channel is activated in both osteoblasts (green) and osteocytes (olive). In osteocytes, the activation of Piezo1 leads to increased Wnt1 expression in a Yap/Taz-dependent manner. Wnt1 then activates the Wnt signaling pathway, which stimulates the formation of new bone (purple) by osteoblasts. In regions of bone that experience average or low biomechanical loads, the osteoblasts are inactive and there is no increase in bone mass.
Paper: Sensing the load. Nele Haelterman, et al. eLife. 2019;8:e50210. PMC6779465, F1
Pathway figure: How biomechanical loading stimulates bone formation
